Reactions and enzymes of one metabolic pathway
- UDP-N-acetylglucosamine 2-epimerase (non-hydrolysing) (EC 5.1.3.14) [Escherichia coli K-12 wecB; Bacillus subtilis subsp. subtilis str. 168 mnaA]: UDP-N-acetyl-alpha-D-glucosamine = UDP-N-acetyl-alpha-D-mannosamine
   note: possibly intermediate (2-acetamido-D-glucal); natural substrates
   ids: KEGG R00420; MetaCyc UDPGLCNACEPIM-RXN; SABIO-RK 875; BRENDA BR189
- UDP-N-acetyl-D-mannosamine dehydrogenase (EC 1.1.1.336) [Escherichia coli K-12 wecC]: UDP-N-acetyl-alpha-D-mannosamine + 2 NAD+ + H2O = UDP-N-acetyl-alpha-D-mannosaminuronate + 2 NADH + 2 H+
   note: natural substrates
   ids: KEGG R03317; MetaCyc UDPMANNACADEHYDROG-RXN; SABIO-RK 3129; BRENDA BR50229
Gene names in square brackets are Swiss-Prot proteins with that EC number.

Pathway: UDP-N-acetyl-alpha-D-mannosaminouronate biosynthesis (MetaCyc pathway; reactions matched in BKMS-react)